GLP-1RA influence on Hsp70 in skin cells
A Closer Look at the Dermatological Profile of GLP-1 Agonists. Calista Persson, et al. Diseases. 2025 May;13(5). PMC12110338, F5

Potential GLP-1RA influence on Hsp70 in skin cells. The figure shows a cross-section of skin highlighting keratinocytes and the proposed effect of GLP-1 receptor agonists on Hsp70 expression. GLP-1RAs bind to the GLP-1 receptor, activating the ERK signaling pathway, which may lead to increased Hsp70 production. Hsp70, shown both inside and outside cells, functions in cellular protection and immune signaling. While direct skin evidence is lacking, the diagram illustrates a speculative pathway linking GLP-1RA, ERK activation, and heat shock protein-mediated immune modulation

Candidate Homo sapiens genes, from OCR of the figure and alias matching: HSPA1A, HSPA4, GCG, GLP1R, ZGLP1, EPHB2, MAPK1, MAPK3
